An enzyme

## Reaction
  (R)-lactaldehyde + NAD+ = 2-oxopropanal + NADH + H+

## Reactions in KEGG
  (R)-Lactaldehyde + NAD+ <=> Methylglyoxal + NADH + H+ (R02527)

## Substrates
  (R)-lactaldehyde; NAD+

## Products
  2-oxopropanal; NADH; H+

## Pathways
  Pyruvate metabolism (map00620)
  Metabolic pathways (map01100)

The enzyme described above: methylglyoxal reductase (NADH)
EC 1.1.1.78
Class: Oxidoreductases > Acting on the CH-OH group of donors > With NAD+ or NADP+ as acceptor
Systematic name: (R)-lactaldehyde:NAD+ oxidoreductase
Also called: methylglyoxal reductase; D-lactaldehyde dehydrogenase; methylglyoxal reductase (NADH-dependent)

## Comment
  This mammalian enzyme differs from the yeast enzyme, EC 1.1.1.283, methylglyoxal reductase (NADPH), by its cosubstrate requirement, reaction direction, and enantiomeric preference.

## History
  EC 1.1.1.78 created 1972, modified 2005, modified 2013

## References
  TING SM et al. THE METABOLISM OF LACTALDEHYDE. VII. THE OXIDATION OF D-LACTALDEHYDE IN RAT LIVER. Biochim Biophys Acta 97:407-15 (1965) PMID:14323585
  Ray M and Ray S. Purification and partial characterization of a methylglyoxal reductase from goat  liver. Biochim Biophys Acta 802:119-27 (1984) PMID:6386056
